Relations of Homo sapiens NCAPD2 in Comparative Toxicogenomics Database, through Pathway Commons
Pathway Commons computed the links between genes from records about chemicals. Many just mean that two genes share a chemical or a treatment in the cited papers.

NCAPD2 has its expression controlled by NAT10 [PMID 35877022]; NOG [PMID 27188386].
NCAPD2 has its state changed by AQP7 [PMID 11972053, 32406909]; AQP9 [PMID 11972053, 19341753, 32406909]; AS3MT [PMID 28537708, 32406909]; CTSL [PMID 23968587, 32406909]; GSTO1 [PMID 16930657, 32406909]; OGA; PNP [PMID 12928150, 19248796, 32406909]; SLCO1B1 [PMID 16479312, 32406909].
NCAPD2 is affected by 17beta-estradiol [PMID 16474171, 29458080]; Copper [PMID 20971185]; Dasatinib [PMID 20579391]; FR900359 [PMID 37730182]; Lactic Acid [PMID 30851411]; Resveratrol [PMID 23557933]; acrolein [PMID 32699268]; acrylamide [PMID 32763439]; adefovir pivoxil [PMID 25596134]; all-trans-retinoic acid [PMID 33167477]; alpha-pinene [PMID 32699268]; arsenite(3-) [PMID 32406909]; benzo[a]pyrene [PMID 27901495]; benzo[a]pyrene diol epoxide I [PMID 20018196, 20382639]; bis(2-chloroethyl) sulfide [PMID 25102026]; bisphenol A [PMID 16474171, 25181051, 29275510, 30903817, 32145629]; cadmium atom [PMID 24376830]; cadmium dichloride [PMID 25596134]; caffeine [PMID 35688186]; calcitriol [PMID 21592394]; chloroacetaldehyde [PMID 25596134]; cidofovir anhydrous [PMID 25596134]; cisplatin [PMID 27392435]; cobalt dichloride [PMID 19320972]; copper(II) oxide [PMID 22077320].
NCAPD2 is affected by copper(II) sulfate [PMID 19549813]; coumarin [PMID 35688186]; coumestrol [PMID 19167446]; cyclosporin A [PMID 19770486, 20106945, 25562108, 25596134]; diallyl trisulfide [PMID 34995734]; dicrotophos [PMID 28302478]; dioxygen [PMID 25596134]; dorsomorphin [PMID 27188386]; doxorubicin [PMID 29803840]; enzyme inhibitor [PMID 23301498]; genistein [PMID 16474171]; hexadecanoic acid [PMID 28073184]; ifosfamide [PMID 25596134]; isobutanol [PMID 29432896]; ivermectin [PMID 32959892]; leflunomide [PMID 28988120]; nickel atom [PMID 23195993]; ozone [PMID 32699268]; palbociclib [PMID 22869556]; paracetamol [PMID 22230336, 29067470]; perfluorononanoic acid [PMID 32588087]; perfluorooctanoic acid [PMID 26879310, 34958885]; phenylmercury acetate [PMID 26272509, 27188386]; polychlorobiphenyl [PMID 16474171]; propanal [PMID 26079696].
NCAPD2 is affected by ribonucleotide; sodium arsenite [PMID 34032870]; sunitinib [PMID 31533062]; tert-butyl hydroperoxide [PMID 15336504]; testosterone [PMID 21592394]; trichostatin A [PMID 26272509, 27188386]; valproic acid [PMID 28001369, 29154799]; volatile organic compound [PMID 32699268].
NCAPD2 is in a complex with G3BP1.